# O1a-O2x:*-P1b:C1y-C1y; P1b-P1b:O2c+*-*+O2x:O1c+O1c+O2b-O1c+O1c+O2x
KEGG reaction class RC00295 (atom-type changes at the reaction centre, the different atoms and the matched atoms)

Substrate-product pairs
  ATP / 3',5'-Cyclic AMP
  GTP / 3',5'-Cyclic GMP
  CTP / 3',5'-Cyclic CMP

Reactions
  ATP <=> 3',5'-Cyclic AMP + Diphosphate (R00089)
  GTP <=> 3',5'-Cyclic GMP + Diphosphate (R00434)
  CTP <=> 3',5'-Cyclic CMP + Diphosphate (R00574)

Pathways
  Purine metabolism (rn00230)
  Metabolic pathways (rn01100)

Orthologs
  adenylate cyclase [EC:4.6.1.1] (K01768)
  guanylate cyclase, other [EC:4.6.1.2] (K01769)
  adenylate cyclase, class 1 [EC:4.6.1.1] (K05851)
  adenylate cyclase, class 2 [EC:4.6.1.1] (K05873)
  adenylate cyclase 1 [EC:4.6.1.1] (K08041)
  adenylate cyclase 2 [EC:4.6.1.1] (K08042)
  adenylate cyclase 3 [EC:4.6.1.1] (K08043)
  adenylate cyclase 4 [EC:4.6.1.1] (K08044)
  adenylate cyclase 5 [EC:4.6.1.1] (K08045)
  adenylate cyclase 6 [EC:4.6.1.1] (K08046)
  adenylate cyclase 7 [EC:4.6.1.1] (K08047)
  adenylate cyclase 8 [EC:4.6.1.1] (K08048)
  adenylate cyclase 9 [EC:4.6.1.1] (K08049)
  anthrax edema toxin adenylate cyclase [EC:4.6.1.1] (K11029)
  adenylate cyclase 10 [EC:4.6.1.1] (K11265)
  guanylate cyclase soluble subunit alpha [EC:4.6.1.2] (K12318)
  guanylate cyclase soluble subunit beta [EC:4.6.1.2] (K12319)
  heat-stable enterotoxin receptor [EC:4.6.1.2] (K12320)
  guanylate cyclase 2D/E [EC:4.6.1.2] (K12321)
  guanylate cyclase 2F [EC:4.6.1.2] (K12322)
  atrial natriuretic peptide receptor A [EC:4.6.1.2] (K12323)
  atrial natriuretic peptide receptor B [EC:4.6.1.2] (K12324)
  guanylate cyclase 2G [EC:4.6.1.2] (K22600)
  bifunctional hemolysin/adenylate cyclase [EC:4.6.1.1] (K22944)
